MNXR197271: ceramidase

Reaction: sphing-4-enine (MNXM1364420) + H(+) (MNXM1) + octanoate (MNXM750) = N-octanoylsphing-4-enine (MNXM147181) + H2O (WATER)
Mass and charge balanced.
EC numbers: 3.5.1.23 (ceramidase)

The same reaction in each source database:
- SABIO-RK 10286: H2O + N-Octanoyl-D-sphingosine = Octanoate + Sphingosine
